MNXR186261: reaction in the MetaNetX namespace

Reaction: N(1),N(5),N(10)-tris[(E)-feruloyl]spermidine (MNXM1370656) + 3 Reduced flavin (MNXM728242) + 3 O2 (MNXM735438) = N(1),N(5),N(10)-tris[(E)-5-hydroxyferuloyl]spermidine (MNXM1372239) + 3 Flavin (MNXM729101) + 3 H2O (WATER)
Not balanced or not checked.

The same reaction in each source database:
- ModelSEED rxn45367: 3 O2 + N1,N5,N10-Triferuloyl spermidine + 3 Reduced flavin = 3 H2O + 3 H+ + 3 Flavin + N1,N5,N10-Tri-(hydroxyferuloyl)-spermidine
